Binding, Thiol/seleno-proteins involved in protection against oxidative stress leads to Decreased protection against oxidative stress
Key event relationship 1765, AOP-Wiki
Upstream event: Binding, Thiol/seleno-proteins involved in protection against oxidative stress
Downstream event: Decreased protection against oxidative stress

Taxa (evidence): rat, mouse, human
Life stages: All life stages (high)
Sex: Male, Female

Part of:
- Binding of electrophilic chemicals to SH(thiol)-group of proteins and /or to seleno-proteins involved in protection against oxidative stress during brain development leads to impairment of learning and memory (AOP 17)

Description:
Thiol (SH) and selenol (SeH) compounds exhibit reactivity toward electrophiles and oxidants and have high binding affinities for metals (Higdon, 2012; Nagy, 2013; Winterbourn, 2008; Winther, 2014). Glutathione is a thiol-containing tripeptide acting as a cofactor for the enzyme peroxidase and thus serving as an indirect antioxidant donating the electrons necessary for its decomposition of H2O2, and is also involved in many other cellular functions (Kohen, 2002). Selenoproteins contain selenocysteine amino acid residues. The selenoprotein family is composed of proteins exerting diverse functions, among them several are oxidoreductases classified as antioxidant enzymes (Labunskyy, 2014; Reeves, 2009). Relevant for this KER there are two well-studied selenoprotein families which are described to be expressed in the brain; (i) the Glutathione Peroxidase (GPx) family, involved in detoxification of hydroperoxides; (ii) the Thioredoxin Reductase (TrxR) family, involved in the regeneration of reduced thioredoxin (Pillai, 2014), but also the less studied SelH, K, S, R, W, and P selenoproteins (Pisoschi, 2015; Reeves, 2009).
As summarized in the table 1, binding to the thiol/selenol groups of the selenoproteins cited above can result in structural modifications of these proteins, which in turn inhibits their catalytic activity and thereby reduces or blocks their metabolic capacity to neutralize reactive oxygen species (Fernandes, 1996; Rajanna, 1995). Similarly, binding to the thiol group of glutathione will decrease its anti-oxidant capacity.
Figure (Poole, 2015) Structures of cysteinyl and selenocysteinyl residues within proteins. The aminoacyl groups are shown to the left, with dotted lines representing peptide bonds to the next residue on either side. Both protonated (left) and deprotonated (right) forms of these amino acids are depicted with average pKa values.

Biological plausibility:
GPx family
GPxs are tetrameric enzymes. Their thiol groups can either act directly as a reductant, or catalyze reduction of hydrogen peroxide and/or phospholipid hydroperoxides through glutathione co-factors (Hanschmann, 2013, Labunskyy, 2014).
TrxR family
TxRs are homodimeric flavoenzymes, which mediate the reduction of oxidized Txn at the expense of NADPH (Birben, 2012). Inhibition of TrxR enzymes has been shown to lead to oxidative stress (Branco, 2017).
SelP
Downregulation of intracellular SelP by use of small interfering RNA (siRNA) impaired the viability of human astrocytes and made them more susceptible to hydroperoxide-induced oxidative stress, pointing to a direct contribution of SeP to ROS clearance (Steinbrenner, 2006).
Table 1
Selenoprotein family | Protein name | Normal brain function | Disruption leading to oxidative stress | Reference
Glutathione | GSH | GSH is a major endogenous antioxidant functioning directly in neutralization of free radicals and reactive oxygen compounds. GSH is the reduced form of glutathione and its SH group of cysteine is able to reduce and/or maintain reduced form of other molecules. | Disruptions leads to increased oxidative stress and apoptosis. | Hall, 1999 Dringen, 2000
Glutathione Peroxidase (GPx) Family | GPx1 | Peroxide/ROS reduction (Promotes neuroprotection in response to oxidative challenge). Brain expression levels are highest in microglia and lower levels detected in neurons. | Brains of GPx1−/− mice are more vulnerable to mitochondrial toxin treatment, ischemia/ reperfusion, and cold-induced brain injury. Cultured neurons from GPx1−/− mice were reported to be more susceptible to Aβ-induced oxidative stress, and addition of ebselen reversed this. | Lindenau, 1998 Klivenyi, 2000 Flentjar, 2002 Crack, 2001 and 2006
GPx4 | Reduction of phospholipid Hydroperoxides. Only in neurons during normal conditions. | Brains of GPx4+/− mice were shown to have increased lipid peroxidation (a sign of oxidative stress). Injury-induced GPx4 expression in astrocytes. In vivo over expression of GPx4 protects against oxidative stress-induced apoptosis. | Ran, 2004 Borchert, 2006 Savaskan, 2007 Chen, 2008
Thioredoxin Reductase (TrxR) Family | TrxR1 TrxR2 | Cytocsolic, mitochondrial, nuclear localization. Contribute to the reduction of hydrogen peroxide and oxidative stress, and regulates redox-sensitive transcription factors that control cellular transcription mechanisms. Regulate the induction of the antioxidant enzyme heme oxygenase 1 (HO-1). | Overexpression of human Trx1 and Trx2 protects retinal ganglion cells against oxidative stress-induced neurodegeneration. Exogenously administered human rTrx ameliorates neuronal damage after transient middle cerebral artery occlusion in mice, reduces oxidative/nitrative stress and neuronal apoptosis after cerebral ischemia/reperfusion injury in mice | Gladyshev, 1996 Zhong, 2000 Hattori, 2004 Trigona, 2006 Papp, 2007 Munemasa, 2008 Arbogast, 2010 Ma, 2012 Burk, 2013 Pitts, 2014
Other relevant seleno- proteins | SelH | Nuclear localization. Redox sensing. | Hypersensitivity of SelH shRNA HeLa cells to paraquat- and H2O2-induced oxidative stress. | (Panee, 2007)(Novoselov, 2007) (Wu, 2014)
SelK | Transmembrane protein localized to the ER membrane. ER homeostasis and oxidative stress response. | Protects HepG2 cells from ER stress agent-induced apoptosis. Overexpression of SelK attenuated the intracellular reactive oxygen species level and protected cells from oxidative stress-induced toxicity in cardiomyocytes | (Shchedrina, 2011) (Du, 2010) (Lu, 2006)
SelS | Transmembrane protein localized to the ER membrane. Catalyze the reduction of disulfide bonds and peroxides. | SelS overexpression increased astrocyte resistance to ER-stress and inflammatory stimuli, and suppression of SelS compromised astrocyte viability. | (Liu, 2013) (Fradejas, 2011) (Fradejas, 2008) (Gao, 2007)
MSRB1, SelR, SelX | Function in reduction of oxidized methionine residues, and actin polymerization. | Induce expression of MSRB1 protects neurons from amyloid β-protein insults in vitro and in vivo. | (Lee, 2013) (Moskovitz, 2011)(Pillai, 2014)
SelW | Expressed in synapses. Plays an antioxidant role in cells. | Rat in vivo overexpression of SelW was shown to protect glial cells against oxidative stress caused by heavy metals and 2,20-Azobis. Silencing of SelW made neurons more sensitive to oxidative stress. | (Reeves, 2009) (Sun, 2001) (Loflin, 2006) (Raman, 2013) (Chung, 2009)
SelP | Is important for selenium transport, distribution and retention within the brain. Acts as a ROS-detoxifying enzyme. Protects human astrocytes from induced oxidative. | SelP-/- mice show neurological dysfunction and that Se content and GPx activity were reduced within brain, Se supplementation to diet attenuated. neurological dysfunctions. SelP-/- mice have reported deficits in PV-interneurons due to diminished antioxidant defense capabilities. Decreased neuronal selenoprotein synthesis may be a functional outcome of SelP Colocalization of Sel P with amyloid plaques SelP can function as an antioxidant enzyme against reactive lipid intermediates | (Steinbrenner, 2009)(Arbogast, 2010)(Zhang, 2008) (Hill, 2003;Hill, 2004) (Cabungcal, 2006) (Pitts, 2012) (Byrns, 2014) (Schomburg, 2003) (Rock, 2010)

Empirical evidence:
Mercury
Thiol- and selenol containing proteins have a high affinity for binding metals which contributes to the target site – brain – distribution of such toxicants (Farina, 2011).
The selenol group (-SeH) of selenocysteines is generally more reactive than thiols (-SH) towards mercury (Sugiura 1976, Khan, 2009). Methyl mercury (MeHg) can target both the GPx and TrxR proteins thereby decreasing protection against oxidative stress and therefore causing increased oxidative stress and neurotoxicity (Branco, 2017, Carvalho, 2008, Farina, 2011).
Note: The binding of HgCl2 and MeHg is always studied in vitro on the isolated protein, whereas the effects on the activity of the proteins involved in protection against oxidative stress is mostly studied in isolated cells, mitochondrial fractions or in animals. Therefore the concentrations cannot be compared. Binding of Hg to thiol groups and to various selenium-containing proteins: Glutathione, thioredoxin reductase, thioredoxin, glutaredoxin, glutathione reductase was measured using purified proteins (Carvahlo et al., 2008, 2011; Wiederhold et al., 2010; Sugiura et al., 1978; Arnold et al., 1986; Han et al., 2001; Qiao et al., 2017).
Table 2
KEup Binding, Thiol/seleno-proteins involved in protection against oxidative stress | KEdown Decreased protection against oxidative stress | Species; in vivo / in vitro | Stressor | Dose/ conc. + Duration of exp. | Protective/ aggravating evidence | Reference
Binding of 2.5 mol of Hg2+ /mol of TrX1 (Carvahlo et al., 2008) | Inhibition of TrX Inhibition of TrXR | Recombinant rat TrX HeLa and HEK293 cells | HgCl2 | IC50 7.2 nM | Selenite (5 mM) | (Carvahlo et al., 2008, 2011)
Binding of 5 mol of Hg2+ /mol of TrX1 (Carvahlo et al., 2008) | Inhibition of TrX Inhibition of TrXR | Recombinant rat TrX HeLa and HEK293 cells | MeHg | IC50 19.7 nM | Selenite (5 mM) | (Carvahlo et al., 2008, 2011)
Binding to GR and GrX (Carvahlo et al., 2008) | Total inhibition | Purified proteins | Hg2+ | 10 nM | | (Carvahlo et al., 2008)
Binding to GR and GrX (Carvahlo et al., 2008) | 50% of inhibition | Purified proteins | MeHg | 80 nM | | (Carvahlo et al. 2008)
| Inhibition of TrxR and GSH activities. TrxR activity – cytosolic: 0.7 fold; mitochondrial: 0.4 fold) TrxR1&2 expression – slight decrease, not quantified GSH – 0.7-fold | Human neuroblastoma cells (SH-SY5Y) | MeHg | 1 µM | | (Branco, 2017)
| Depletion of GSH levels. GSH-activity: 10µM – 0.75-fold 30µM – 0.6-fold 100µM – 0,5-fold | Mouse brain mito-chondrial-enriched fractions | MeHg | 10, 30, and 100 μM 30 minutes | The co-incubation with diphenyl diselenide (100 μM)completely prevented the disruption of mitochondrial activity. | (Meinerz, 2011)
| Depleted GSH levels. | Adult male Wistar rats | mercuricchloride | 30ppm in drinking water | | (Agrawal, 2015)
Acrylamide (acrylamide is a common food contaminant generated by heat processing)
No literature supporting the link “SH/SeH binding leads to decreased protection against oxidative stress” for acrylamide as stressor in brain/neural tissue can be found.

Uncertainties and inconsistencies:
Another important group of thiol-containing proteins are the metal-binging detoxifying metallothioneins. This protein family bind mercury and lead, and this binding thus serves as a protective mechanism and also protects against metal toxicity and oxidative stress (Aschner, 2006).
Lactational exposure to methylmercury (10 mg/L in drinking water) significantly increased cerebellar GSH level and GR activity. Possibly a compensatory response to mercury-induced oxidative stress (Franco, 2006).
MeHg was shown to inhibit cerebral thioredoxin reductase activity in vitro but not in brain of mice (Wagner et al., 2010). However, it has to be noted that the exposure of mice to MeHg was only 24h.
Inhibition og GR and GrX by Hg2+ and MeHg was observed on the puried protein, but not in HeLa cells incubated with the same concentrations for 24h (Carvahlo et al., 2008).

Quantitative understanding:
See Table 2

Taxonomic applicability:
Experimental evidences has been observed in rat, mice and human cells (Agrawal, 2015; Meinerz, 2011; Branco, 2017)

References:
Agrawal, S. et al. (2015) Changes in tissue oxidative stress, brain biogenic amines and acetylcholinesterase following co-exposure to lead, arsenic and mercury in rats. Food Chem Toxicol 86, 208-216.
Arbogast, S., Ferreiro, A. (2010) Selenoproteins and protection against oxidative stress: selenoprotein N as a novel player at the crossroads of redox signaling and calcium homeostasis. Antioxid Redox Signal 12, 893-904.
Arnold AP, Khoon ST, Rabenstein DL (1986) Nuclear magnetic resonance studies of the solution chemistry of metal complexes. 23. Complexation of methylmercury by selenohydryl-containing amino acids and related molecules. Inorganic Chemistry 25 (14), 2433-2437.
Aschner, M. et al. (2006) Metallothioneins: mercury species-specific induction and their potential role in attenuating neurotoxicity. Exp Biol Med (Maywood) 231, 1468-1473.
Birben, E. et al. (2012) Oxidative stress and antioxidant defense. World Allergy Organ J 5, 9-19.
Borchert, A. et al. (2006) The role of phospholipid hydroperoxide glutathione peroxidase isoforms in murine embryogenesis. J Biol Chem 281, 19655-19664.
Branco, V. et al. (2017) Impaired cross-talk between the thioredoxin and glutathione systems is related to ASK-1 mediated apoptosis in neuronal cells exposed to mercury. Redox Biol 13, 278-287.
Burk, R.F. et al. (2013) Maternal-fetal transfer of selenium in the mouse. FASEB J 27, 3249-3256.
Byrns, C.N. et al. (2014) Mice lacking selenoprotein P and selenocysteine lyase exhibit severe neurological dysfunction, neurodegeneration, and audiogenic seizures. J Biol Chem 289, 9662-9674.
Cabungcal, J.H. et al. (2006) Glutathione deficit during development induces anomalies in the rat anterior cingulate GABAergic neurons: Relevance to schizophrenia. Neurobiol Dis 22, 624-637.
Carvalho, C.M. et al. (2008) Inhibition of the human thioredoxin system. A molecular mechanism of mercury toxicity. J Biol Chem 283, 11913-11923.
Carvalho, C.M.L. et al. (2011), Effects of selenite and chelating agents on mammalian thioredoxin reductase inhibited by mercury: Implications for treatment of mercury poisoning(. FASEB Journal, 25 (1), pp. 370-381.
Chen, L. et al. (2008) Lipid peroxidation up-regulates BACE1 expression in vivo: a possible early event of amyloidogenesis in Alzheimer's disease. J Neurochem 107, 197-207.
Chung, Y.W. et al. (2009) Antioxidative role of selenoprotein W in oxidant-induced mouse embryonic neuronal cell death. Mol Cells 27, 609-613.
Crack, P.J. et al. (2006) Lack of glutathione peroxidase-1 exacerbates Abeta-mediated neurotoxicity in cortical neurons. J Neural Transm (Vienna) 113, 645-657.
Crack, P.J. et al. (2001) Increased infarct size and exacerbated apoptosis in the glutathione peroxidase-1 (Gpx-1) knockout mouse brain in response to ischemia/reperfusion injury. J Neurochem 78, 1389-1399.
Dringen, R. (2000) Metabolism and functions of glutathione in brain. Prog Neurobiol 62, 649-671.
Du, S. et al. (2010) SelK is a novel ER stress-regulated protein and protects HepG2 cells from ER stress agent-induced apoptosis. Arch Biochem Biophys 502, 137-143.
Farina, M. et al. (2011) Oxidative stress in MeHg-induced neurotoxicity. Toxicol Appl Pharmacol 256, 405-417.
Fernandes, A.C. et al. (1996) Different effects of thiol and nonthiol ace inhibitors on copper-induced lipid and protein oxidative modification. Free Radic Biol Med 20, 507-514.
Flentjar, N.J. et al. (2002) Mice lacking glutathione peroxidase-1 activity show increased TUNEL staining and an accelerated inflammatory response in brain following a cold-induced injury. Exp Neurol 177, 9-20.
Fradejas, N. et al. (2008) SEPS1 gene is activated during astrocyte ischemia and shows prominent antiapoptotic effects. J Mol Neurosci 35, 259-265.
Fradejas, N. et al. (2011) Selenoprotein S expression in reactive astrocytes following brain injury. Glia 59, 959-972.
Franco, J.L. et al. (2006) Cerebellar thiol status and motor deficit after lactational exposure to methylmercury. Environ Res 102, 22-28.
Gao, Y. et al. (2007) Secretion of the glucose-regulated selenoprotein SEPS1 from hepatoma cells. Biochem Biophys Res Commun 356, 636-641.
Gladyshev, V.N. et al. (1996) Selenocysteine, identified as the penultimate C-terminal residue in human T-cell thioredoxin reductase, corresponds to TGA in the human placental gene. Proc Natl Acad Sci U S A 93, 6146-6151.
Hall, A.G. (1999) Review: The role of glutathione in the regulation of apoptosis. Eur J Clin Invest 29, 238-245.
Han S, Zhu M, Yuan Z, Li X (2001) A methylene blue-mediated enzyme electrode for the determination of trace mercury (II), mercury (I), methylmercury, and mercury-glutathione complex. Biosensors & Bioelectronics. 16 : 9-16.
Hanschmann, E.M. et al. (2013) Thioredoxins, glutaredoxins, and peroxiredoxins--molecular mechanisms and health significance: from cofactors to antioxidants to redox signaling. Antioxid Redox Signal 19, 1539-1605.
Hattori, I. et al. (2004) Intravenous administration of thioredoxin decreases brain damage following transient focal cerebral ischemia in mice. Antioxid Redox Signal 6, 81-87.
Higdon, A. et al. (2012) Cell signalling by reactive lipid species: new concepts and molecular mechanisms. Biochem J 442, 453-464.
Hill, K.E. et al. (2003) Deletion of selenoprotein P alters distribution of selenium in the mouse. J Biol Chem 278, 13640-13646.
Hill, K.E. et al. (2004) Neurological dysfunction occurs in mice with targeted deletion of the selenoprotein P gene. J Nutr 134, 157-161.
Khan, M.A.K., Wang, F., 2009. Mercury-selenium compounds an their toxicological significance: topward a molecular understanding of the mercury-selenium antagonism. Environ. Toxicol. Chem. 28 (8), 1567-1577.
Klivenyi, P. et al. (2000) Mice deficient in cellular glutathione peroxidase show increased vulnerability to malonate, 3-nitropropionic acid, and 1-methyl-4-phenyl-1,2,5,6-tetrahydropyridine. J Neurosci 20, 1-7.
Kohen, R., Nyska, A. (2002) Oxidation of biological systems: oxidative stress phenomena, antioxidants, redox reactions, and methods for their quantification. Toxicol Pathol 30, 620-650.
Labunskyy, V.M. et al. (2014) Selenoproteins: molecular pathways and physiological roles. Physiol Rev 94, 739-777.
Lee, B.C. et al. (2013) MsrB1 and MICALs regulate actin assembly and macrophage function via reversible stereoselective methionine oxidation. Mol Cell 51, 397-404.
Lindenau, J. et al. (1998) Enhanced cellular glutathione peroxidase immunoreactivity in activated astrocytes and in microglia during excitotoxin induced neurodegeneration. Glia 24, 252-256.
Liu, J., Rozovsky, S. (2013) Contribution of selenocysteine to the peroxidase activity of selenoprotein S. Biochemistry 52, 5514-5516.
Loflin, J. et al. (2006) Selenoprotein W during development and oxidative stress. J Inorg Biochem 100, 1679-1684.
Lu, C. et al. (2006) Identification and characterization of selenoprotein K: an antioxidant in cardiomyocytes. FEBS Lett 580, 5189-5197.
Ma, Y.H. et al. (2012) Thioredoxin-1 attenuates post-ischemic neuronal apoptosis via reducing oxidative/nitrative stress. Neurochem Int 60, 475-483.
Meinerz, D.F. et al. (2011) Protective effects of organoselenium compounds against methylmercury-induced oxidative stress in mouse brain mitochondrial-enriched fractions. Braz J Med Biol Res 44, 1156-1163.
Moskovitz, J. et al. (2011) Induction of methionine-sulfoxide reductases protects neurons from amyloid beta-protein insults in vitro and in vivo. Biochemistry 50, 10687-10697.
Munemasa, Y. et al. (2008) Protective effect of thioredoxins 1 and 2 in retinal ganglion cells after optic nerve transection and oxidative stress. Invest Ophthalmol Vis Sci 49, 3535-3543.
Nagy, P. (2013) Kinetics and mechanisms of thiol-disulfide exchange covering direct substitution and thiol oxidation-mediated pathways. Antioxid Redox Signal 18, 1623-1641.
Novoselov, S.V. et al. (2007) Selenoprotein H is a nucleolar thioredoxin-like protein with a unique expression pattern. J Biol Chem 282, 11960-11968.
Panee, J. et al. (2007) Selenoprotein H is a redox-sensing high mobility group family DNA-binding protein that up-regulates genes involved in glutathione synthesis and phase II detoxification. J Biol Chem 282, 23759-23765.
Papp, L.V. et al. (2007) From selenium to selenoproteins: synthesis, identity, and their role in human health. Antioxid Redox Signal 9, 775-806.
Pillai, R. et al. (2014) Selenium and selenoprotein function in brain disorders. IUBMB Life 66, 229-239.
Pisoschi, A.M., Pop, A. (2015) The role of antioxidants in the chemistry of oxidative stress: A review. Eur J Med Chem 97, 55-74.
Pitts, M.W. et al. (2014) Selenoproteins in nervous system development and function. Biol Trace Elem Res 161, 231-245.
Pitts, M.W. et al. (2012) Deletion of selenoprotein P results in impaired function of parvalbumin interneurons and alterations in fear learning and sensorimotor gating. Neuroscience 208, 58-68.
Poole, L.B. (2015) The basics of thiols and cysteines in redox biology and chemistry. Free Radic Biol Med 80, 148-157.
Qiao Y, Huang X, Chen B, He M, Hu B 2017. In vitro study on antagonism mechanism of glutathione, sodium selenite and mercuric chloride. Talanta 171 : 262-269.
Rajanna, B. et al. (1995) Modulation of protein kinase C by heavy metals. Toxicol Lett 81, 197-203.
Raman, A.V. et al. (2013) Selenoprotein W expression and regulation in mouse brain and neurons. Brain Behav 3, 562-574.
Ran, Q. et al. (2004) Transgenic mice overexpressing glutathione peroxidase 4 are protected against oxidative stress-induced apoptosis. J Biol Chem 279, 55137-55146.
Reeves, M.A., Hoffmann, P.R. (2009) The human selenoproteome: recent insights into functions and regulation. Cell Mol Life Sci 66, 2457-2478.
Rock, C., Moos, P.J. (2010) Selenoprotein P protects cells from lipid hydroperoxides generated by 15-LOX-1. Prostaglandins Leukot Essent Fatty Acids 83, 203-210.
Savaskan, N.E. et al. (2007) Role for glutathione peroxidase-4 in brain development and neuronal apoptosis: specific induction of enzyme expression in reactive astrocytes following brain injury. Free Radic Biol Med 43, 191-201.
Schomburg, L. et al. (2003) Gene disruption discloses role of selenoprotein P in selenium delivery to target tissues. Biochem J 370, 397-402.
Shchedrina, V.A. et al. (2011) Selenoprotein K binds multiprotein complexes and is involved in the regulation of endoplasmic reticulum homeostasis. J Biol Chem 286, 42937-42948.
Sugiura Y, Tamai Y, Tanaka H. (1978) Selenium protection against mercury toxicity : high binding affinity of methylmercury by selenium-containing ligands in comparison with sulfur-containing ligands. Bioinorg. Chem. 9 :167-180.
Steinbrenner, H. et al. (2006) Involvement of selenoprotein P in protection of human astrocytes from oxidative damage. Free Radic Biol Med 40, 1513-1523.
Steinbrenner, H., Sies, H. (2009) Protection against reactive oxygen species by selenoproteins. Biochim Biophys Acta 1790, 1478-1485.
Sugiura, Y., et al.(1976), Selenium protection against mercury toxicity. Binding of methylmercury by the selenohydryl-containing ligand. Journal of the American Chemical Society, 98:2339–2341.
Sun, Y. et al. (2001) Selenoprotein W in overexpressed and underexpressed rat glial cells in culture. J Inorg Biochem 84, 151-156.
Trigona, W.L. et al. (2006) Thioredoxin reductase regulates the induction of haem oxygenase-1 expression in aortic endothelial cells. Biochem J 394, 207-216.
Wagner, C., Sudati, J.H., Nogueira, C.W., Rocha, J.B.T. (2010) In vivo and in vitro inhibition of mice thioredoxin reductase by methymercury. Biometals 23, 1171-1177.
Wiederhold JG, Cramer CJ, Daniel K, Infante I, Bourdon B, Kretzschmar R. (2010) Equilibrium mercury isotope fractionation between dissolved Hg(II) species and thiol-bound Hg. Environ Sci Technol. 44 :4191-7. Doi : 10.1021/es100205t.
Winterbourn, C.C., Hampton, M.B. (2008) Thiol chemistry and specificity in redox signaling. Free Radic Biol Med 45, 549-561.
Winther, J.R., Thorpe, C. (2014) Quantification of thiols and disulfides. Biochim Biophys Acta 1840, 838-846.
Wu, R.T. et al. (2014) Selenoprotein H suppresses cellular senescence through genome maintenance and redox regulation. J Biol Chem 289, 34378-34388.
Zhang, Y. et al. (2008) Comparative analysis of selenocysteine machinery and selenoproteome gene expression in mouse brain identifies neurons as key functional sites of selenium in mammals. J Biol Chem 283, 2427-2438.
Zhong, L. et al. (2000) Structure and mechanism of mammalian thioredoxin reductase: the active site is a redox-active selenolthiol/selenenylsulfide formed from the conserved cysteine-selenocysteine sequence. Proc Natl Acad Sci U S A 97, 5854-5859.